EC 2.7.7.43: N-acylneuraminate cytidylyltransferase (BRENDA) (part 3 of 4)
Reaction: CTP + N-acetylneuraminate = diphosphate + CMP-N-acylneuraminate

Protein in [Haemophilus] ducreyi: studied in [Tullius 1996, Samuels 1999, Bravo 2003, Mizanur 2008, Li 2012]
Reaction and mechanism in [Haemophilus] ducreyi: CTP + N-acylneuraminate = diphosphate + CMP-N-acylneuraminate (ordered bi-bi kinetic mechanism. CTP binds first and CMP-NeuAc dissociates last. The rate-limiting step appears to be dissociation of CMP-NeuAc) [Samuels 1999]
Natural substrates and products in [Haemophilus] ducreyi: CTP + N-acylneuraminate -> diphosphate + CMP-N-acylneuraminate (the enzyme produces CMP-N-acetylneuraminate, the nucleotide sugar donor used by sialyltransferase) [Tullius 1996]; CTP + N-acylneuraminate -> diphosphate + CMP-N-acylneuraminate [Mizanur 2008]
Substrates and products in [Haemophilus] ducreyi: CTP + N-acylneuraminate -> diphosphate + CMP-N-acylneuraminate [Tullius 1996]; CTP + N-glycolylneuraminate -> diphosphate + CMP-N-glycolylneuraminate [Tullius 1996, Bravo 2003]; CTP + N-acylneuraminate <=> diphosphate + CMP-N-acylneuraminate [Samuels 1999]; CTP + N-acylneuraminate <=> diphosphate + CMP-N-acylneuraminate (reaction is freely reversible and the ratio of the velocities in synthesis and degradation direction is 3:1) [Bravo 2003]; CTP + N-glycolylneuraminic acid -> CMP-N-glycolylneuraminate + diphosphate [Mizanur 2008]; CTP + N-acetylneuraminate -> diphosphate + CMP-N-acetylneuraminate [Li 2012]
Metals and ions in [Haemophilus] ducreyi: Mg2+ (required, maximal activity at 20 mM) [Tullius 1996]; Mn2+ (20 mM, 40% of the activation with Mg2+) [Tullius 1996]; Mg2+ (absolutely required for activity, 20 mM Mg2+ gives the most activity) [Mizanur 2008]; Mn2+ (required for activity, Mn2+ is only 40% as effective as Mg2+ at 20 mM) [Mizanur 2008]; Ca2+ shows no effect on enzyme activity [Mizanur 2008]
Inhibitors (-) in [Haemophilus] ducreyi: CMP-N-acylneuraminate [Samuels 1999]; diphosphate [Samuels 1999]; dithiothreitol has little effect on enzyme activity [Mizanur 2008]
KM in [Haemophilus] ducreyi: 0.035 mM for CTP (pH 7.1, 37°C) [Tullius 1996]; 0.26 mM for N-acetylneuraminate (pH 7.1, 37°C) [Tullius 1996]; 0.0106 mM for CTP (pH 7.1, 25°C) [Samuels 1999]; 0.076 mM for N-acetylneuraminate (pH 7.1, 25°C) [Samuels 1999]; 0.035 mM for CTP (at pH 7.1 and 37°C) [Mizanur 2008]; 0.26 mM for N-acylneuraminate (at pH 7.1 and 37°C) [Mizanur 2008]; 0.16 mM for CTP (wild-type, pH 8.5, 37°C) [Li 2012]; 0.18 mM for N-acetylneuraminate (wild-type, pH 8.5, 37°C) [Li 2012]
kcat in [Haemophilus] ducreyi: 1.8 s-1 for CTP (pH 7.1, 25°C) [Samuels 1999]; 4.8 s-1 for N-acetylneuraminate (wild-type, pH 8.5, 37°C) [Li 2012]; 5.2 s-1 for CTP (wild-type, pH 8.5, 37°C) [Li 2012]
kcat/KM in [Haemophilus] ducreyi: 27 mM-1 s-1 for N-acetylneuraminate (wild-type, pH 8.5, 37°C) [Li 2012]; 33 mM-1 s-1 for CTP (wild-type, pH 8.5, 37°C) [Li 2012]
Specific activity in [Haemophilus] ducreyi: 12.66 µmol/min/mg [Tullius 1996]
Subunits in [Haemophilus] ducreyi: dimer (2 * 25440, dimer or larger oligomer, electrospray mass spectrometry) [Tullius 1996]; dimer (2 * 25600, dimer or larger oligomer, SDS-PAGE) [Tullius 1996]
Molecular weight in [Haemophilus] ducreyi: 47000-74000 Da, gel filtration [Tullius 1996]; 25440 Da (2 * 25440, dimer or larger oligomer, electrospray mass spectrometry) [Tullius 1996]; 25600 Da (2 * 25600, dimer or larger oligomer, SDS-PAGE) [Tullius 1996]; 25400 Da (gel filtration) [Mizanur 2008]
pH optimum in [Haemophilus] ducreyi: 8-9.5 [Tullius 1996, Mizanur 2008]; 8.5 [Li 2012]
pH range in [Haemophilus] ducreyi: 7.5-9 [Li 2012]
Temperature optimum in [Haemophilus] ducreyi: 37 °C [Mizanur 2008]
Storage in [Haemophilus] ducreyi: -20°C or -80°C, the relatively crude preparation is stable to storage as a 50% glycerol solution for at least several months [Tullius 1996]; 4°C, the relatively crude preparation is stable to storage as a 65% ammonium sulfate suspension or 20% glycerol solution for at least several months [Tullius 1996]; -20°C or -80°C, in 50% (v/v) glycerol, several months, remains stable [Mizanur 2008]
Cloning in [Haemophilus] ducreyi: the gene is cloned into a T7 expression vector, the protein is expressed in Escherichia coli [Tullius 1996]; expression in Escherichia coli [Li 2012]
Names used in [Haemophilus] ducreyi: CMP-N-acetylneuraminic acid synthetase [Mizanur 2008]; CSS [Mizanur 2008, Li 2012]; cytidine 5'-monophosphate N-acetylneuraminic acid synthetase [Mizanur 2008]

Protein in Sus scrofa: hog [Kean 1966]; studied in [Schauer 1973, Bravo 2003]
Substrates and products in Sus scrofa: CTP + N-acylneuraminate <=> diphosphate + CMP-N-acylneuraminate [Kean 1966, Bravo 2003]; CTP + N-glycolylneuraminate <=> diphosphate + CMP-N-glycolylneuraminate [Kean 1966]; CTP + N-acylneuraminate -> diphosphate + CMP-N-acylneuraminate [Schauer 1973]; CTP + N-glycolylneuraminate -> diphosphate + CMP-N-glycolylneuraminate [Schauer 1973, Bravo 2003]; fluoroacetylneuraminate + CTP -> diphosphate + CMP-N-fluoroacetylneuraminate [Schauer 1973]; N-acetyl-4-O-acetylneuraminate + CTP -> diphosphate + CMP-N-acetyl-4-O-acetylneuraminate [Schauer 1973]; N-acetyl-7(8)-O-acetylneuraminate + CTP -> diphosphate + CMP-N-acetyl-7(8)-O-acetylneuraminate [Schauer 1973]; N-chloroacetylneuraminate + CTP -> diphosphate + CMP-N-chloroacetylneuraminate [Schauer 1973]
Metals and ions in Sus scrofa: Ca2+ (divalent cation required, at 20 mM 20% as effective as Mg2+) [Kean 1966]; Co2+ (divalent cation required, at 20 mM 10% as effective as Mg2+) [Kean 1966]; Fe2+ (divalent cation required, at 20 mM 10% as effective as Mg2+) [Kean 1966]; Mg2+ (divalent cation required, maximal stimulation at 20 mM) [Kean 1966]; Mn2+ (divalent cation required, at 20 mM 20% as effective as Mg2+) [Kean 1966]
Inhibitors (-) in Sus scrofa: Ca2+ (inhibits when incubated in presence of Mg2+ at the same concentration) [Kean 1966]; Cd2+ (inhibits when incubated in presence of Mg2+ at the same concentration) [Kean 1966]; Co2+ (inhibits when incubated in presence of Mg2+ at the same concentration) [Kean 1966]; Cu2+ (inhibits when incubated in presence of Mg2+ at the same concentration) [Kean 1966]; Mn2+ (inhibits when incubated in presence of Mg2+ at the same concentration) [Kean 1966]; Zn2+ (inhibits when incubated in presence of Mg2+ at the same concentration) [Kean 1966]
KM in Sus scrofa: 0.6 mM for CTP (pH 9.0, 37°C) [Kean 1966]; 0.8 mM for N-acylneuraminate (pH 9.0, 37°C) [Kean 1966]; 2.3 mM for N-glycolylneuraminate (pH 9.0, 37°C) [Kean 1966]; 1.3 mM for N-acetyl-4-O-acetylneuraminate (37°C, crude enzyme extract) [Schauer 1973]; 1.4 mM for N-acetylneuraminate [Schauer 1973]; 1.5 mM for N-glycolylneuraminate (37°C, crude enzyme extract) [Schauer 1973]; 1.6 mM for N-acetyl-7(8)-O-acetylneuraminate (37°C, crude enzyme extract) [Schauer 1973]
Specific activity in Sus scrofa: 0.83 µmol/min/mg (at pH 7.6) [Kean 1966]; 1.58-3.17 µmol/min/mg (at pH 9.0) [Kean 1966]
Source tissue in Sus scrofa: brain [Kean 1966]; epididymis [Kean 1966]; kidney [Kean 1966]; liver [Kean 1966, Bravo 2003]; lung [Kean 1966]; mammary gland [Kean 1966]; spleen [Kean 1966]; submaxillary gland [Kean 1966, Bravo 2003]; submandibular gland [Schauer 1973]
Thermal stability in Sus scrofa: 22 °C (not stable at room temperature for 12 h) [Kean 1966]; 37 °C (reaction rate is proportional to enzyme concentration and constant for at least 45 min. At high enzyme concentrations the reaction rate decreases 10-15% between 45 and 60 min) [Kean 1966]
Stability in Sus scrofa: not stable to freezing and thawing, addition of substrates partially stabilizes the purified enzyme to freezing and thawing [Kean 1966]; not stable to lyophilization [Kean 1966]
Storage in Sus scrofa: 4°C, stable for 3 weeks [Kean 1966]

Protein in Oncorhynchus mykiss: studied in [Schmelter 1993, Bravo 2003]; cmas (Q90WG6) [Nakata 2001, Tiralongo 2007]; recombinant [Fujita 2005]
Substrates and products in Oncorhynchus mykiss: CTP + N-acylneuraminate -> diphosphate + CMP-N-acylneuraminate [Schmelter 1993, Nakata 2001, Bravo 2003, Tiralongo 2007]; CTP + N-glycolylneuraminate -> diphosphate + CMP-N-glycolylneuraminate [Schmelter 1993, Bravo 2003, Fujita 2005]; no activity with N-acetyl-9-O-acetylneuraminate [Schmelter 1993]; CTP + 2-keto-3-deoxy-D-glycero-D-galacto-nononic acid -> diphosphate + CMP-2-keto-3-deoxy-D-glycero-D-galacto-nononic acid (enzyme shows high activity towards 2-keto-3-deoxy-D-glycero-D-galacto-nononic acid and towards N-acetylneuraminate) [Nakata 2001]; CTP + 3-deoxy-D-glycero-D-galacto-nononate -> diphosphate + CMP-3-deoxy-D-glycero-D-galacto-nononate (product: reaction of EC 2.7.7.92) [Nakata 2001]; CTP + N-acetylneuraminic acid -> diphosphate + CMP-N-acetylneuraminic acid [Nakata 2001]; CTP + deaminoneuraminic acid -> ? [Fujita 2005]; CTP + N-acylneuraminate -> diphosphate + CMP-N-acylneuraminate (enzyme is equally active with either of the three substrates: N-acylneuraminate, N-glycolylneuraminate and deaminoneuraminic acid) [Fujita 2005]
Inhibitors (-) in Oncorhynchus mykiss: 2'-deoxy-CTP (0.3 mM; 44% inhibition) [Schmelter 1993]; CDP (0.3 mM, 45% inhibition) [Schmelter 1993]; CMP (0.3 mM, 57% inhibition) [Schmelter 1993]; Cu2+ (1 mM, 21% inhibition) [Schmelter 1993]; Hg2+ (1 mM, 33% inhibition) [Schmelter 1993]
KM in Oncorhynchus mykiss: 1.7 mM for CTP (pH 9.3, 30°C) [Schmelter 1993]; 2.1 mM for N-acetylneuraminate (pH 9.3, 30°C) [Schmelter 1993]; 2.9 mM for N-glycolylneuraminate (pH 9.3, 30°C) [Schmelter 1993]; 2.8 mM for N-acetylneuraminic acid (pH 9.0, 25°C) [Nakata 2001]; 2.8 mM for N-acetylneuraminate (pH 9.0, 37°C) [Nakata 2001]; 3 mM for 3-deoxy-D-glycero-D-galacto-nononate (pH 9.0, 25°C) [Nakata 2001]; 3 mM for 2-keto-3-deoxy-D-glycero-D-galacto-nononic acid (pH 9.0, 37°C) [Nakata 2001]
Specific activity in Oncorhynchus mykiss: simple and efficient method for assaying cytidine monophosphate sialic acid synthetase activity using an enzymatic reduced nicotinamide adenine dinucleotide/oxidized nicotinamide adenine dinucleotide converting system [Fujita 2005]
Localisation in Oncorhynchus mykiss: cytoplasm [Tiralongo 2007]; nucleus [Tiralongo 2007]
Source tissue in Oncorhynchus mykiss: liver [Nakata 2001, Bravo 2003]; ovary [Nakata 2001]; testis [Nakata 2001]
Subunits in Oncorhynchus mykiss: x * 69000, SDS-PAGE [Nakata 2001]
Molecular weight in Oncorhynchus mykiss: 160000 Da (gel filtration) [Schmelter 1993]; 69000 Da (x * 69000, SDS-PAGE) [Nakata 2001]; 69000 Da (SDS-PAGE, recombinant thioredoxin fusion protein) [Nakata 2001]
pH optimum in Oncorhynchus mykiss: 9.3 [Schmelter 1993]
Temperature optimum in Oncorhynchus mykiss: 28 °C [Schmelter 1993]
Thermal stability in Oncorhynchus mykiss: 25 °C (unstable even at) [Nakata 2001]
Cloning in Oncorhynchus mykiss: expression in Escherichia coli [Nakata 2001]; expressed in Escherichia coli and CHO cells [Tiralongo 2007]
Names used in Oncorhynchus mykiss: CMP-Sia synthetase [Fujita 2005]; CSS [Fujita 2005]; cytidine monophosphate sialic acid synthetase [Fujita 2005]; CMP-Sia-syn [Tiralongo 2007]; CMP-sialic acid synthetase [Tiralongo 2007]

Protein in Pelophylax lessonae: studied in [Schauer 1980, Haverkamp 1979, Corfield 1979]
Substrates and products in Pelophylax lessonae: CTP + N-acylneuraminate -> diphosphate + CMP-N-acylneuraminate [Schauer 1980, Haverkamp 1979, Corfield 1979]; CTP + N-glycolylneuraminate -> diphosphate + CMP-N-glycolylneuraminate [Schauer 1980, Haverkamp 1979]; 4-O-methyl-N-acetylneuraminate + CTP -> CMP-4-O-methyl-N-acetylneuraminate + diphosphate (no activity) [Haverkamp 1979]
Metals and ions in Pelophylax lessonae: Ca2+ (maximal activity in presence of 50 mM Mg2+ or Ca2+) [Schauer 1980]; Mg2+ (maximal activity in presence of 50 mM Mg2+ or Ca2+) [Schauer 1980]; Mg2+ (40 mM, 30% stimulation) [Corfield 1979]
Activators (+) in Pelophylax lessonae: 2-mercaptoethanol (1 mM is required for optimal activity of both crude and purified enzyme) [Haverkamp 1979]; 2-mercaptoethanol (maximal activation, 210%, at 1 mM) [Corfield 1979]
Inhibitors (-) in Pelophylax lessonae: CMP (noncompetitive) [Schauer 1980]; Cu2+ [Schauer 1980]; EDTA [Schauer 1980]; Hg2+ [Schauer 1980]; iodoacetate [Schauer 1980]; PCMB [Schauer 1980]; 2-deoxy-2,3-dehydro-N-acetylneuraminate (4.6 mM, 33% inhibition) [Corfield 1979]; CDP (1 mM, 49% inhibition) [Corfield 1979]; CMP (1 mM, 43% inhibition) [Corfield 1979]; diphosphate (1 mM, 46% inhibition) [Corfield 1979]; NaN3 (5 mM, 70% inhibition) [Corfield 1979]
Ki in Pelophylax lessonae: 0.5 mM for CMP (pH 9.0, 37°C) [Schauer 1980]
KM in Pelophylax lessonae: 0.6 mM for CTP (pH 9.0, 37°C) [Schauer 1980]; 1.6 mM for N-acetylneuraminate (pH 9.0, 37°C) [Schauer 1980]; 2.3 mM for N-glycolylneuraminate (pH 9.0, 37°C) [Schauer 1980]; 1 mM for N-acetylneuraminate (pH 9, 37°C) [Haverkamp 1979]; 0.00036 mM for N-acetylneuraminate (pH 9.0, 37°C) [Corfield 1979]; 0.00046 mM for CTP (pH 9.0, 37°C) [Corfield 1979]
Specific activity in Pelophylax lessonae: 0.542 µmol/min/mg [Schauer 1980]
Localisation in Pelophylax lessonae: soluble [Schauer 1980]
Source tissue in Pelophylax lessonae: liver [Haverkamp 1979, Corfield 1979]
Subunits in Pelophylax lessonae: monomer (1 * 164000, SDS-PAGE) [Schauer 1980]
Molecular weight in Pelophylax lessonae: 162000 Da (gel filtration) [Schauer 1980]; 164000 Da (1 * 164000, SDS-PAGE) [Schauer 1980]
pH optimum in Pelophylax lessonae: 9 [Schauer 1980]
Temperature optimum in Pelophylax lessonae: 37 °C [Schauer 1980]; 38 °C [Schauer 1980]
Temperature range in Pelophylax lessonae: 33-42 °C (50% of maximal activity at 33°C and at 42°C) [Schauer 1980]
pI in Pelophylax lessonae: 5.9 (isoelectric focusing) [Schauer 1980]
Stability in Pelophylax lessonae: stable in the frozen state, each cycle of freezing and thawing leads to a 15% decrease in activity [Schauer 1980]; enzyme is stable in lyophilized form [Corfield 1979]; stability can be improved by 1 mM 2-mercaptoethanol [Corfield 1979]
Storage in Pelophylax lessonae: -20°C, stable for at least 1 year [Haverkamp 1979]

Protein in Homo sapiens: studied in [Kean 1966, Kolisis 1984, Bravo 2003, Misaki 2006]; CMAS (Q8NFW8) [Ma 2016, O Day 2018]
Natural substrates and products in Homo sapiens: CTP + N-acylneuraminate -> diphosphate + CMP-N-acylneuraminate [Ma 2016, O Day 2018]
Substrates and products in Homo sapiens: CTP + N-acylneuraminate -> diphosphate + CMP-N-acylneuraminate [Kean 1966, Kolisis 1984, Bravo 2003]; N-acetylneuraminic acid + CTP -> CMP-NeuAc + diphosphate [Kolisis 1984, Misaki 2006]; the enzyme interacts with fragile X related protein 1 [Ma 2016]
Metals and ions in Homo sapiens: Mg2+ [Kean 1966]; Mg2+ (required) [Kolisis 1984]
KM in Homo sapiens: 2.2 mM for N-acetylneuraminate [Kolisis 1984]; 4 mM for CTP [Kolisis 1984]
Specific activity in Homo sapiens: 0.045 µmol/min/mg [Kolisis 1984]
Function in Homo sapiens: physiological function (the enzyme plays an important role in triple-negative breast cancer tumor formation and invasivity) [O Day 2018]
Expression in Homo sapiens: up-regulated (enzyme expression is increased in triple-negative breast cancer) [O Day 2018]
Localisation in Homo sapiens: nucleus [Ma 2016]
Source tissue in Homo sapiens: submaxillary gland [Kean 1966, Bravo 2003]; placenta [Kolisis 1984, Bravo 2003]; HEK-293T cell [Ma 2016]; HeLa cell [Ma 2016]; BPLER cell [O Day 2018]; breast cancer cell [O Day 2018]; HMLER cell [O Day 2018]
pH optimum in Homo sapiens: 9 [Kolisis 1984]; 7.5 (assay at) [Misaki 2006]
Temperature optimum in Homo sapiens: 37 °C (assay at) [Misaki 2006]
Cloning in Homo sapiens: human CMP-N-acetylneuraminic acid synthetase is expressed in tobacco BY2 suspension-cultured cells, enzyme is demonstrated to be active [Misaki 2006]; expressed in Saccharomyces cerevisiae strain Y187 [Ma 2016]
Purification in Homo sapiens: partial [Kolisis 1984]
Application in Homo sapiens: agriculture (this approach enables plant cells to produce glycoproteins with mammalian-type N-glycans) [Misaki 2006]
Names used in Homo sapiens: CMP-N-acetylneuraminic acid synthetase [Misaki 2006, Ma 2016]; CMP-sialic acid synthetase [Misaki 2006]; hCSS [Misaki 2006]; CMAS [Ma 2016, O Day 2018]; cytidine monophosphate N-acetylneuraminic acid synthetase [O Day 2018]

Protein in Streptococcus agalactiae: studied in [Bravo 2003]; neuA (Q9AFG9) (serotype V strain2603 V/R) [Yu 2006]
Substrates and products in Streptococcus agalactiae: CTP + N-acylneuraminate -> diphosphate + CMP-N-acylneuraminate [Bravo 2003]; deaminoneuraminic acid + CTP -> CMP-KDN + diphosphate (N-glycolylneuraminic acid (Neu5Gc) and deaminoneuraminic acid (KDN) are also substrates) [Yu 2006]; SaV CSS is a bifunctional enzyme having both CMP-sialic acid synthetase and acetylhydrolase (acylesterase) activities [Yu 2006]; N-acetylneuraminic acid + CTP -> CMP-Neu5Ac + diphosphate (N-glycolylneuraminic acid (Neu5Gc) and deaminoneuraminic acid (KDN) are also substrates) [Yu 2006]; N-glycolylneuraminic acid + CTP -> CMP-Neu5Gc + diphosphate (N-glycolylneuraminic acid (Neu5Gc) and deaminoneuraminic acid (KDN) are also substrates) [Yu 2006]
Metals and ions in Streptococcus agalactiae: Mg2+ (required for CMP-sialic acid synthetase activity but not for acetylhydrolase activity) [Yu 2006]; Mn2+ (required for CMP-sialic acid synthetase activity but not for acetylhydrolase activity, maximum activity with 4 mM MnCl) [Yu 2006]
Activators (+) in Streptococcus agalactiae: DTT has no effect on enzyme activity [Yu 2006]
Inhibitors (-) in Streptococcus agalactiae: EDTA (enzyme is inactive in the presence of 5 mM EDTA) [Yu 2006]; Mn2+ (both catalytic functions are impaired by high concentrations of Mn2+) [Yu 2006]; no activity is detected when the enzyme is substituted with 5-35 mM Co2+ or Ca2+ [Yu 2006]
KM in Streptococcus agalactiae: 0.35 mM for N-glycolylneuraminic acid [Yu 2006]; 0.62 mM for deaminoneuraminic acid [Yu 2006]; 0.96 mM for CTP [Yu 2006]; 5.6 mM for Neu5Ac [Yu 2006]
kcat in Streptococcus agalactiae: 0.067 s-1 for deaminoneuraminic acid [Yu 2006]; 0.68 s-1 for N-glycolylneuraminic acid [Yu 2006]; 14 s-1 for CTP [Yu 2006]; 16 s-1 for Neu5Ac [Yu 2006]
Variants in Streptococcus agalactiae: amino acid sequence alignment of SaV CSS indicate that the C-terminus belongs to the newly discovered SGNH-hydrolase subfamily of serine esterases/lipases [Yu 2006]
pH optimum in Streptococcus agalactiae: 9 (optimal CMP-sialic acid synthetase activity) [Yu 2006]
pH range in Streptococcus agalactiae: 7.5-10.5 (enzyme is active in a wide pH-range) [Yu 2006]
Temperature optimum in Streptococcus agalactiae: 37 °C (assay at) [Yu 2006]
Thermal stability in Streptococcus agalactiae: 25 °C (enzyme is more stable at lower temperatures, 55% of enzyme activity remains after 24 h incubation at 25°C) [Yu 2006]; 37 °C (enzyme is not stable at 37°C, incubation for 1 h decreases enzyme activity by 50%, incubation for 24 h at 37°C completely inactivates enzyme activity) [Yu 2006]
Cloning in Streptococcus agalactiae: cloned in Escherichia coli as a His6-tagged fusion protein [Yu 2006]
Purification in Streptococcus agalactiae: C-His6-tagged CSS is purified using a nickel-nitrilotriacetic acid-agarose (Ni2+-NTA-agarose) affinity column [Yu 2006]
Names used in Streptococcus agalactiae: CMP-sialic acid synthetase (CSS) [Yu 2006]; cytidine 5-monophosphate N-acetylneuraminic acid synthetase [Yu 2006]; SaV CSS [Yu 2006]; sialic acid cytidylyltransferase [Yu 2006]

Protein in Danio rerio: cmasb (H9BFW7), cmasa (Q0E671) (cmasb (H9BFW7): isoform Cmas2; cmasa (Q0E671): isoform Cmas1) [Schaper 2012]
Substrates and products in Danio rerio: CTP + 5-deaminoneuraminate -> diphosphate + CMP-5-deaminoneuraminate [Schaper 2012]; CTP + N-acetyl-neuraminate -> diphosphate + CMP-N-acetylneuraminate [Schaper 2012]; CTP + N-glycolylneuraminate -> diphosphate + CMP-N-glycolylneuraminate [Schaper 2012]; enzyme is strictly dependent on CTP [Schaper 2012]
Specific activity in Danio rerio: 0.2 µmol/min/mg (substrate N-glycolylneuraminate, pH 7.5, temperature not specified in the publication) [Schaper 2012]; 0.3 µmol/min/mg (substrate 5-deaminoneuraminate, pH 7.5, temperature not specified in the publication) [Schaper 2012]; 2.7 µmol/min/mg (substrate N-glycolylneuraminate, pH 7.5, temperature not specified in the publication) [Schaper 2012]; 3.3 µmol/min/mg (substrate 5-deaminoneuraminate, pH 7.5, temperature not specified in the publication) [Schaper 2012]; 4.5 µmol/min/mg (substrate N-acetylneuraminate, pH 7.5, temperature not specified in the publication) [Schaper 2012]
Localisation in Danio rerio: nucleus [Schaper 2012]
Source tissue in Danio rerio: brain (during the pharyngula stage, expression is restricted to the brain) [Schaper 2012]; central nervous system (robust expression in the entire central nervous system, the somites, the notochord, and the developing pronephric duct) [Schaper 2012]; gastrula (more or less ubiquitously expressed from the end of gastrula through segmentation) [Schaper 2012]; not detected in skeletal muscle, liver, or kidney [Schaper 2012]; notochord (robust expression in the entire central nervous system, the somites, the notochord, and the developing pronephric duct) [Schaper 2012]; somite (robust expression in the entire central nervous system, the somites, the notochord, and the developing pronephric duct) [Schaper 2012]
Variants in Danio rerio: presence of four basic clusters BC1-BC4 in the protein sequence. Deletion of BC3 does not impair nuclear import of isoform Cmas1, deletion of BC1 or BC2, individually or in combination, entail retention in the cytoplasm. neither the deletion of BC1 nor BC2 alters enzymatic activity [Schaper 2012]
Subunits in Danio rerio: pentamer (or tetramer, 5 * 48200, calculated) [Schaper 2012]; tetramer (4 * 49600, calculated) [Schaper 2012]; tetramer (or pentamer, 4 * 48200, calculated) [Schaper 2012]
Molecular weight in Danio rerio: 48200 Da (or pentamer, 4 * 48200, calculated) [Schaper 2012]; 48200 Da (or tetramer, 5 * 48200, calculated) [Schaper 2012]; 49600 Da (4 * 49600, calculated) [Schaper 2012]; 193400 Da (gel filtration) [Schaper 2012]; 236100 Da (gel filtration) [Schaper 2012]
Cloning in Danio rerio: transfection of NIH-3T3 and EPC cells [Schaper 2012]
Names used in Danio rerio: Cmas1 [Schaper 2012]; Cmas2 [Schaper 2012]

Protein in Aedes aegypti: 5576972 (Q0IG96) [Di 2017]
Natural substrates and products in Aedes aegypti: CTP + N-acylneuraminate -> diphosphate + CMP-N-acylneuraminate [Di 2017]
Metals and ions in Aedes aegypti: Mg2+ (required) [Di 2017]
Function in Aedes aegypti: evolution (enzyme AaCSS shares a common overall structure with Drosophila melanogaster CSS in terms of evolutionarily conserved motifs and the absence of the C-terminal domain typical to vertebrate CSSs) [Di 2017]; malfunction (cleavage of the N-terminal hydrophobic region of the CSSs is critical for the enzyme activity) [Di 2017]
Localisation in Aedes aegypti: endoplasmic reticulum [Di 2017]; endoplasmic reticulum (the N-terminal hydrophobic regions of AaCSS functions as a signalpeptide to render it soluble in the endoplasmic reticulum) [Di 2017]; no localization in the Golgi [Di 2017]; nucleus [Di 2017]
Post-translational modification in Aedes aegypti: glycoprotein [Di 2017]; glycoprotein (a single potential N-glycosylation site is present at N35 for AaCSS, AaCSS contains a single N-glycan chain) [Di 2017]
Variants in Aedes aegypti: construction of a DELTAN-AaCSS mutant which gives a single band at 517 kDa, but not a smear in the high-molecular mass region. Furthermore, DELTANAaCSS shows in vitro activity to Neu5Ac. Cleavage of the N-terminal hydrophobic region of the CSSs is critical for the enzyme activity [Di 2017]; N35Q (site-directed mutagenesis of the glycosylation site, the mutant shows enzyme activity) [Di 2017]; N35Q (the mutant shows about 2.3fold increased activity compared to the wild type enzyme) [Di 2017]
Subunits in Aedes aegypti: x * 34000, SDS-PAGE [Di 2017]; x * 34000, recombinant AaCSS, SDS-PAGE [Di 2017]
Molecular weight in Aedes aegypti: 480000-1048000 Da (when subjected to native PAGE, the recombinant AaCSS expressed in Escherichia coli forms large-sized aggregations (480 to over 1048 kDa), while those expressed in LEC29.Lec32 and S2 cells are soluble and smaller-sized complexes: 487 kDa and 644 kDa, respectively. The protein aggregation may be linked to loss of CSS activity, and caused by lack of protein modifications that are necessary for correct protein folding, such as protein N-glycosylation and/or a removal of N-terminal hydrophobic region containing the decapeptide sequence) [Di 2017]
Cloning in Aedes aegypti: DNA and amino acid sequence determination and analysis, when expressed in mammalian and insect cells, recombinant AaCSS shows in vivo and in vitro CSS activities. In contrast, when expressed in bacteria, it lacks CSS activity because the N-terminal hydrophobic region appears to induce protein aggregation, when expressed as C-terminally V5-tagged enzyme in Drosophila S2 cells, AaCSS is predominantly localized in the endoplasmic reticulum, but not in the Golgi. Transient functional recombinant expression of wild-type and mutant myc-tagged enzymes in LEC29. Lec32 cells which lack a functional CSS, recombinant expression of His-tagged AaCSS in Escherichia coli [Di 2017]; expressed in Drosophila S2 cells or LEC29.Lec32 cells [Di 2017]
Names used in Aedes aegypti: AaCSS [Di 2017]; CMP-Neu5Ac synthetase [Di 2017]; CMP-Sia synthetase [Di 2017]; CMP-sialic acid synthetase [Di 2017]; CSS [Di 2017]

Protein in Bos taurus: studied in [Kean 1966, Schauer 1973, Vionnet 1999, Bravo 2003]
Natural substrates and products in Bos taurus: CTP + N-acylneuraminate -> diphosphate + CMP-N-acylneuraminate (the product of the reaction CMP-N-acylneuraminate is the substrate for the sialylation of glycoconjugates by sialyltransferases) [Vionnet 1999]
Substrates and products in Bos taurus: CTP + N-acylneuraminate -> diphosphate + CMP-N-acylneuraminate [Kean 1966, Schauer 1973, Vionnet 1999, Bravo 2003]; CTP + N-glycolylneuraminate -> diphosphate + CMP-N-glycolylneuraminate [Kean 1966, Schauer 1973, Bravo 2003]; fluoroacetylneuraminate + CTP -> diphosphate + CMP-N-fluoroacetylneuraminate [Schauer 1973]; N-acetyl-4-O-acetylneuraminate + CTP -> diphosphate + CMP-N-acetyl-4-O-acetylneuraminate [Schauer 1973]; N-acetyl-7(8)-O-acetylneuraminate + CTP -> diphosphate + CMP-N-acetyl-7(8)-O-acetylneuraminate [Schauer 1973]; N-chloroacetylneuraminate + CTP -> diphosphate + CMP-N-chloroacetylneuraminate [Schauer 1973]
KM in Bos taurus: 1.1 mM for N-acetyl-7(8)-O-acetylneuraminate (37°C, crude enzyme extract) [Schauer 1973]; 1.2 mM for N-acetylneuraminate (37°C, crude enzyme extract) [Schauer 1973]; 1.2 mM for N-glycolylneuraminate (37°C, crude enzyme extract) [Schauer 1973]; 1.4 mM for N-acetylneuraminate (37°C, crude enzyme extract) [Schauer 1973]; 1.4 mM for N-acetyl-4-O-acetylneuraminate (37°C, crude enzyme extract) [Schauer 1973]
Specific activity in Bos taurus: 18.25 µmol/min/mg [Vionnet 1999]
Source tissue in Bos taurus: submaxillary gland [Kean 1966, Bravo 2003]; submandibular gland [Schauer 1973]; anterior pituitary gland [Vionnet 1999, Bravo 2003]
Post-translational modification in Bos taurus: no carbohydrates can be detected [Vionnet 1999]
Subunits in Bos taurus: trimer (3 * 52000, SDS-PAGE) [Vionnet 1999]
Molecular weight in Bos taurus: 52000 Da (3 * 52000, SDS-PAGE) [Vionnet 1999]; 158000 Da (gel filtration) [Vionnet 1999]
pH optimum in Bos taurus: 9.5 [Schauer 1973]
pI in Bos taurus: 5.6-5.9 (isoelectric focusing) [Vionnet 1999]

References:
[Kean 1966] Kean, E.L.; Roseman, S. The sialic acids. X. Purification and properties of cytidine 5-monophosphosialic acid synthetase (1966), J. Biol. Chem., 241, 5643-5650.
[Kolisis 1984] Kolisis, F.N. Studies on acylneuraminate cytidylytransferase from human placenta (1984), Arch. Int. Physiol. Biochim., 92, 179-184.
[Schmelter 1993] Schmelter, T.; Ivanov, S.; Wember, M.; Stangier, P.; Thiem, J.; Schauer, R. Partial purification and characterization of cytidine-5-monophosphosialate synthase from rainbow trout liver (1993), Biol. Chem. Hoppe-Seyler, 374, 337-342.
[Schauer 1973] Schauer, R.; Wember, M. Studies on the substrate specificity of acylneuraminate cytidylyltransferase and sialytransferase of submandibular glands from cow, pig and horse (1973), Hoppe-Seyler's Z. Physiol. Chem., 354, 1405-1414.
[Schauer 1980] Schauer, R.; Haverkamp, J.; Ehrlich, K. Isolation and characterization of acylneuraminate cytidylyltransferase from frog liver (1980), Hoppe-Seyler's Z. Physiol. Chem., 361, 641-648.
[Haverkamp 1979] Haverkamp, J.; Beau, J.M.; Schauer, R. Improved synthesis of CMP-sialates using enzymes from frog liver and equine submandibular gland (1979), Hoppe-Seyler's Z. Physiol. Chem., 360, 159-166.
[Corfield 1979] Corfield, A.P.; Schauer, R.; Wember, M. The preparation of CMP-sialic acids by using CMP-acylneuraminate synthase from frog liver immobilized on sepharose 4B (1979), Biochem. J., 177, 1-7.
[Vionnet 1999] Vionnet, J.; Concepcion, N.; Warner, T.; Zapata, G.; Hanover, J.; Vann, W.F. Purification of CMP-N-acetylneuraminic acid synthetase from bovine anterior pituitary glands (1999), Glycobiology, 9, 481-487.
[Nakata 2001] Nakata, D.; Munster, A.K.; Gerardy-Schahn, R.; Aoki, N.; Matsuda, T.; Kitajima, K. Molecular cloning of a unique CMP-sialic acid synthetase that effectively utilizes both deaminoneuraminic acid (KDN) and N-acetylneuraminic acid (Neu5Ac) as substrates (2001), Glycobiology, 11, 685-692.
[Tullius 1996] Tullius, M.V.; Munson, R.S., Jr.; Wang, J.; Gibson, B.W. Purification, cloning, and expression of a cytidine 5'-monophosphate N-acetylneuraminic acid synthetase from Haemophilus ducreyi (1996), J. Biol. Chem., 271, 15373-15380.
[Samuels 1999] Samuels, N.M.; Gibson, B.W.; Miller, S.M. Investigation of the kinetic mechanism of cytidine 5'-monophosphate N-acetylneuraminic acid synthetase from Haemophilus ducreyi with new insights on rate-limiting steps from product inhibition analysis (1999), Biochemistry, 38, 6195-6203.
[Bravo 2003] Bravo, I.G.; Reglero, A. The cytidylyltransferases family: properties, kinetics, genomic and phylogeny: The cytidylyltransferases family: properties, kinetics, genomic and phylogeny (2003), Recent Res. Devel. Biochem., 4, 223-254.
[Fujita 2005] Fujita, A.; Sato, C.; Munster-Kuhnel, A.K.; Gerardy-Schahn, R.; Kitajima, K. Development of a simple and efficient method for assaying cytidine monophosphate sialic acid synthetase activity using an enzymatic reduced nicotinamide adenine dinucleotide/oxidized nicotinamide adenine dinucleotide converting system (2005), Anal. Biochem., 337, 12-21.
[Misaki 2006] Misaki, R.; Fujiyama, K.; Seki, T. Expression of human CMP-N-acetylneuraminic acid synthetase and CMP-sialic acid transporter in tobacco suspension-cultured cell (2006), Biochem. Biophys. Res. Commun., 339, 1184-1189.
[Yu 2006] Yu, H.; Ryan, W.; Yu, H.; Chen, X. Characterization of a bifunctional cytidine 5-monophosphate N-acetylneuraminic acid synthetase cloned from Streptococcus agalactiae (2006), Biotechnol. Lett., 28, 107-113.
[Mizanur 2008] Mizanur, R.M.; Pohl, N.L. Bacterial CMP-sialic acid synthetases: production, properties, and applications (2008), Appl. Microbiol. Biotechnol., 80, 757-765.
[Tiralongo 2007] Tiralongo, J.; Fujita, A.; Sato, C.; Kitajima, K.; Lehmann, F.; Oschlies, M.; Gerardy-Schahn, R.; Muenster-Kuehnel, A.K. The rainbow trout CMP-sialic acid synthetase utilises a nuclear localization signal different from that identified in the mouse enzyme (2007), Glycobiology, 17, 945-954.
[Li 2012] Li, Y.; Yu, H.; Cao, H.; Muthana, S.; Chen, X. Pasteurella multocida CMP-sialic acid synthetase and mutants of Neisseria meningitidis CMP-sialic acid synthetase with improved substrate promiscuity (2012), Appl. Microbiol. Biotechnol., 93, 2411-2423.
[Schaper 2012] Schaper, W.; Bentrop, J.; Ustinova, J.; Blume, L.; Kats, E.; Tiralongo, J.; Weinhold, B.; Bastmeyer, M.; Muenster-Kuehnel, A.K. Identification and biochemical characterization of two functional CMP-sialic acid synthetases in Danio rerio (2012), J. Biol. Chem., 287, 13239-13248.
[Di 2017] Di, W.; Fujita, A.; Hamaguchi, K.; Delannoy, P.; Sato, C.; Kitajima, K. Diverse subcellular localizations of the insect CMP-sialic acid synthetases (2017), Glycobiology, 27, 329-341 .
[Ma 2016] Ma, Y.; Tian, S.; Wang, Z.; Wang, C.; Chen, X.; Li, W.; Yang, Y.; He, S. CMP-N-acetylneuraminic acid synthetase interacts with fragile X related protein 1 (2016), Mol. Med. Rep., 14, 1501-1508 .
[O Day 2018] O Day, E.M.; Idos, G.E.; Hill, C.; Chen, J.W.; Wagner, G. Cytidine monophosphate N-acetylneuraminic acid synthetase enhances invasion of human triple-negative breast cancer cells (2018), OncoTargets Ther., 11, 6827-6838 .